Enzyme: MAP3K6 (mitogen-activated protein kinase kinase kinase 6)
Organism: Homo sapiens
Source: iPTMnet

Substrates (phosphorylation sites) (2):
- MAP3K5 (mitogen-activated protein kinase kinase kinase 5): T838 (neXtProt); T838 (SIGNOR); T838 (UniProt); PMID 17210579, 11920685
- MAP3K6 (mitogen-activated protein kinase kinase kinase 6): T806 (HPRD); T806 (SIGNOR); PMID 17210579
